Automatic matches of the figure's words to Homo sapiens gene names (unchecked): AIR, SOD1, KEAP1

Caption: The proposed mechanism by which GAT107 restores bacterial clearance in the lungs by reducing oxidative stress, due to hyperoxia. Under room air conditions, Pseudomonas aeruginosa (PA) infection facilitates the re-organization of the F-actin cytoskeleton, thereby facilitating bacterial clearance by macrophage phagocytosis. The exposure of macrophages to hyperoxia increases ROS levels, which overwhelms the antioxidant response, resulting in oxidative stress (Morrow et al., 2007; Patel et al., 2016). Oxidative stress oxidizes actin, altering the formation of F-actin and impairing the phagocytic activity involved in bacterial clearance in the lungs. The α7nAChR ago-PAM, GAT107, significantly restores hyperoxia-compromised phagocytic activity by inhibiting the oxidation of actin by attenuating the hyperoxia-induced decrease in SOD1 activity and the upregulating HO-1 via the Keap1/Nrf2 antioxidative pathway. These GAT107-mediated effects reverse the hyperoxia-induced impairment of macrophage phagocytosis.
Paper: The Positive Allosteric Modulation of alpha7-Nicotinic Cholinergic Receptors by GAT107 Increases Bacterial Lung Clearance in Hyperoxic Mice by Decreasing Oxidative Stress in Macrophages. Alex G. Gauthier, et al. Antioxidants (Basel). 2021 Jan;10(1):135. PMC7835977, F6
Pathway figure: Proposed mechanism by which GAT107 restores bacterial clearance in the lungs by reducing oxidative stress, due to hyperoxia
